NCOA1: pathway-derived functional interactions
Reactome functional interaction network. Organism: Homo sapiens.

NCOA1 acts on [activation, same complex, shared input] NR1H4.
NCOA1 acts on [activation] SLC10A2, SMAD3, SMAD4, VDR.
NCOA1 acts on and is inhibited (-) by [activation, inhibition, same complex, shared input] NR1H2, NR1H3, RXRB.
NCOA1 acts on and is inhibited (-) by [activation, inhibition, shared input] HDAC3, NCOR1, NCOR2.
NCOA1 acts on and is inhibited (-) by [activation, inhibition] AHRR, AKT1, GPS2, MTF1, NR1D1, TGFB1, TNF, WNT1, WNT10B.
NCOA1 inhibits (-) [inhibition, same complex, same reaction, shared input] CARM1, CREBBP, HELZ2, MED1, NCOA6, PPARA.
NCOA1 inhibits (-) [inhibition, same reaction] CHD9, SMARCD3, TGS1.
NCOA1 inhibits (-) [inhibition] CYP7A1, CYP7B1.
NCOA1 inhibits (-) and is acted on by [activation, inhibition, same reaction] CEBPA.
NCOA1 inhibits and is inhibited by (-) [inhibition, same complex, same reaction, shared input] TBL1X, TBL1XR1.
NCOA1 is acted on by [activation, same complex, same reaction, shared input] ESR1.
NCOA1 is acted on by [activation] AJUBA.
NCOA1 is acted on by [catalysis, shared input] SUMO1, UBE2I.
NCOA1 is acted on by [expression control, same complex, shared input] RARA, RARB, RARG.
NCOA1 is functionally linked, without direction, to [same complex, same reaction, shared input] CCNC, CDK19, CDK8, EP300, FAM120B, MED10, MED11, MED12, MED13, MED13L, MED14, MED15, MED16, MED17, MED18, MED19, MED20, MED21, MED22, MED23, MED24, MED25, MED26, MED27, MED28, MED29, MED30, MED31, MED4, MED6, MED7, MED8, MED9, NCOA2, NCOA3, PPARG, PPARGC1A, PPARGC1B, THRAP3.
NCOA1 is functionally linked, without direction, to [same complex, same reaction] AR.
NCOA1 is functionally linked, without direction, to [same complex, shared input] ASH2L, DDX5, DPY30, ESR2, FOXA1, GATA3, GTF2A1, GTF2A2, H3-3A, H3C1, H3C15, H4C1, HEY1, HIF1A, KAT2B, KDM6A, KMT2D, MPG, NR3C1, PAGR1, PAX3, PAXIP1, PRMT1, RBBP5, TBP, THRA, THRB, WDR5.
NCOA1 is functionally linked, without direction, to [same reaction] AHR, BMAL1, CCND3, CDK4, CEBPB, CITED1, CLOCK, EBF1, ESRRA, NFYA, NFYB, NFYC, NPAS2, NRF1, RORA, SMARCC1, SP1, SREBF1, SREBF2.
NCOA1 is functionally linked, without direction, to [shared input] FABP1, FABP4, SIN3A, SIN3B.
NCOA1 is inhibited by (-) [inhibition, same complex, same reaction, shared input] RXRA.
NCOA1 is inhibited by (-) [inhibition, same complex, shared input] ARNT.
NCOA1 is inhibited by (-) [inhibition] ARNT2, CDK5.